MNXR193837: reaction in the MetaNetX namespace

Reaction: 2 tyrindoleninone + a reduced two electron carrier = tyriverdin + Acceptor
Not balanced or not checked.

The same reaction in each source database:
- MetaCyc RXN-22345: 2 tyrindoleninone + a reduced two electron carrier => tyriverdin + an oxidized electron carrier
